Organism: Homo sapiens
Source: PhosphoSitePlus regulatory sites

Modified sites with a known effect (56):
- Y18 phosphorylation: MEDHAGTyGLGDRKD | function: protein stabilization; molecular association, regulation; intracellular localization | note: Induces Tau fibrillization; continued kinesin-1 mediated cargo transport, reduces 3RS-Tau?s inhibition of kinesin-1 motility | PMID 28251926; 32814048
- S105 phosphorylation: GDRSGYSsPGSPGTP | function: molecular association, regulation | process: cytoskeletal reorganization | note: regulates association with membrane | PMID 10747907
- S108 phosphorylation: SGYSSPGsPGTPGSR | function: molecular association, regulation | process: cytoskeletal reorganization | note: regulates association with membrane | PMID 10747907
- T137 phosphorylation: KKVAVVRtPPKSPSS | function: molecular association, regulation | process: cytoskeletal reorganization | note: regulates association with membrane | PMID 10747907
- K163 acetylation: GAAPPGQkGQANATR | function: phosphorylation | note: inhibts Tau iso8 phosphorylation and microtubule binding, ameliorates amyloid-beta toxicity | PMID 28855586
- K174 ubiquitylation: NATRIPAkTPPAPKT | function: protein degradation | process: autophagy, induced | PMID 28972160
- K174 acetylation: NATRIPAkTPPAPKT | function: molecular association, regulation; protein stabilization | protein binding: Tau (induced) | note: hydrogen bonding interactions stabilize the acetylated Tau dimer, dimer stabilization and subsequent aggregation; promotes neurodegeneration and behavioral deficits | PMID 26390242; 35269542
- T175 phosphorylation: ATRIPAKtPPAPKTP | function: intracellular localization | process: apoptosis, induced; cytoskeletal reorganization | protein binding: TUBB1 (disrupted) | note: fibril formation; colocalization- a subset of pThr 231 tau pathology is also pThr 175 positive; T175 phosphorylation induced increased fibril formation and cell death. | PMID 19046355; 25573097; 29298849
- T181 phosphorylation: KTPPAPKtPPSSGEP | function: molecular association, regulation; intracellular localization; phosphorylation | process: cell growth, inhibited; autophagy, inhibited; cytoskeletal reorganization | protein binding: Tau iso8 (induced) | PMID 12414518; 15190058; 15664690; 33710538; 33967735; 35857446
- S198 phosphorylation: SGDRSGYsSPGSPGT | function: molecular association, regulation | protein binding: WWOX (induced); Tau (induced) | note: enhances tau aggregation; binding increased by estradiol | PMID 15126504; 16923168
- S199 phosphorylation: KVTSKCGsLGNIHHK | domain Tubulin-binding | process: autophagy, inhibited | PMID 33967735
- S202 phosphorylation: SGYSSPGsPGTPGSR | function: O-GlcNAc glycosylation; molecular association, regulation; intracellular localization; protein conformation; phosphorylation | process: cytoskeletal reorganization | protein binding: ubiquitin (induced); Fyn (disrupted); Tau iso8 (induced); CRMP-2 (induced); Tau (induced) | PMID 12414518; 14761950; 15190058; 15364924; 15664690; 16115884; 16923168; 18725412; 19451179; 20550628; 24312574; 26161867; 28758999; 31543505; 32019603; 33952699; 35610289; 37488165; 38175261
- T205 phosphorylation: SSPGSPGtPGSRSRT | function: O-GlcNAc glycosylation; molecular association, regulation; intracellular localization; protein conformation; phosphorylation | process: cytoskeletal reorganization | protein binding: ubiquitin (induced); Tau iso8 (induced) | PMID 12414518; 14761950; 15190058; 15364924; 18725412; 19451179; 20550628; 26161867; 31543505; 33952699; 35298090; 35610289; 35857446; 37488165; 38175261
- S208 phosphorylation: GSPGTPGsRSRTPSL | function: molecular association, regulation | protein binding: 14-3-3 zeta (disrupted) | PMID 38492709
- T212 phosphorylation: TPGSRSRtPSLPTPP | function: O-GlcNAc glycosylation; molecular association, regulation; intracellular localization; protein processing; protein conformation | process: apoptosis, altered; cytoskeletal reorganization | protein binding: WWOX (induced); Tau iso8 (induced); TUBA1A (induced); PIN1 (induced) | note: induced  tau-tau association and formed aggregates in cell nucleus | PMID 15126504; 15190058; 15364924; 15542598; 16024016; 16987243; 18725412; 19451179; 20550628; 20663882
- S214 phosphorylation: GSRSRTPsLPTPPTR | function: molecular association, regulation; intracellular localization; protein conformation; phosphorylation | process: cytoskeletal reorganization | protein binding: WWOX (induced); 14-3-3 zeta (disrupted); APOE (induced); TUBB (induced) | PMID 10090741; 15126504; 15364924; 16982696; 16987243; 18725412; 20550628; 20639351; 20679343; 33890983; 38492709
- T217 phosphorylation: SRTPSLPtPPTREPK | function: O-GlcNAc glycosylation; molecular association, regulation; intracellular localization; protein conformation | process: cytoskeletal reorganization | protein binding: Tau iso8 (induced); BIN1 (disrupted) | note: decreases rate of microtubule assembly | PMID 15190058; 16987243; 19451179; 20550628; 37167199
- T231 phosphorylation: KKVAVVRtPPKSPSS | function: molecular association, regulation; protein processing; intracellular localization; protein conformation; phosphorylation | process: apoptosis, altered; cell growth, inhibited; autophagy, inhibited; cytoskeletal reorganization; signaling pathway regulation | protein binding: TUBA4A (disrupted); Fyn (disrupted); Tau iso8 (induced); TUBA1A (induced); PIN1 (induced); BIN1 (disrupted) | PMID 12414518; 15190058; 15542598; 16024016; 16115884; 16687396; 17045592; 20375017; 20550628; 20663882; 21731772; 25573097; 29298849; 31065832; 33710538; 33967735; 37167199
- S235 phosphorylation: VVRTPPKsPSSAKSR | function: molecular association, regulation; intracellular localization; protein conformation; phosphorylation | process: cytoskeletal reorganization | protein binding: TUBA4A (disrupted); Fyn (disrupted); Tau iso8 (induced); BIN1 (disrupted) | note: regulates phosphorylation of tau S199 and S262 | PMID 15190058; 16115884; 16687396; 20550628; 37167199
- T245 phosphorylation: SAKSRLQtAPVPMPD | domain Tubulin-binding | function: molecular association, regulation | note: in vitro microtubule binding | PMID 21204788
- K254 ubiquitylation: PVPMPDLkNVKSKIG | domain Tubulin-binding | function: protein stabilization | PMID 16443603
- S258 phosphorylation: PDLKNVKsKIGSTEN | domain Tubulin-binding | function: molecular association, regulation | note: in vitro microtubule binding | PMID 21204788
- K259 acetylation: DLKNVKSkIGSTENL | function: molecular association, regulation | note: reduced tau microtuble interactions | PMID 34426645
- S262 phosphorylation: NVKSKIGsTENLKHQ | domain Tubulin-binding | function: O-GlcNAc glycosylation; protein stabilization; molecular association, regulation; intracellular localization; protein conformation; phosphorylation | process: apoptosis, altered; cell growth, inhibited; apoptosis, induced; autophagy, inhibited; transcription, induced; cytoskeletal reorganization | protein binding: TUBA1A (disrupted); TUBA4A (disrupted); 14-3-3 zeta (disrupted); Tau iso8 (induced); TUBB (disrupted); TUBA1A (induced) | PMID 10090741; 15190058; 15652175; 15664690; 17045592; 18424437; 19451179; 20159774; 20466736; 20663882; 21204788; 23001711; 24618580; 33710538; 33967735; 34936879; 36003083; 36004506; 37891635; 38492709; 7706316; 9735171
- T263 phosphorylation: VKSKIGStENLKHQP | domain Tubulin-binding | function: protein conformation; phosphorylation | note: inhibits phosphorylation at other sites on AD tau | PMID 37891635
- S271 phosphorylation: GAEIVYKsPVVSGDT | function: molecular association, regulation | process: cytoskeletal reorganization | note: regulates association with membrane | PMID 10747907
- K274 acetylation: KHQPGGGkVQIINKK | domain Tubulin-binding | function: intracellular localization; protein conformation | process: cytoskeletal reorganization | protein binding: TUBA1A (disrupted) | note: K274Q mutant changes secondary structure of tau;  enhances tau aggregation: reducesits ability to induce microtubule bundling in neuroblastoma cells;  enhanced the flament formation | PMID 27356871; 31036717
- S279 phosphorylation: PVVSGDTsPRHLSNV | function: molecular association, regulation | process: cytoskeletal reorganization | note: regulates association with membrane | PMID 10747907
- K280 acetylation: GKVQIINkKLDLSNV | domain Tubulin-binding | function: molecular association, regulation; protein conformation; phosphorylation | process: cytoskeletal reorganization | note: aggregation and propagation;  Y01 promotes microglial tau phagocytosis;  alters the H-bond is associations and strengthens the residue-residue interactions; K280 acetylation promotes formation of  the beta-sheet PHF6* peptides and the formation of larger beta-sheet oligomers; could impair tau interactions with microtubules;  Y01 prevents in vivo seeding and propagation;  behavioral impairments and pathological changes in tau-transgenic mice; inhibts Tau iso8 phosphorylation and microtubule binding, ameliorates amyloid-beta toxicity; K280Q mutant aggregates faster and forms longer fibrils than K18, forms seeds more slowly, binds to fibrils with marginally lower affinity, the fibrils of K289Q converts monomeric protein into fibrils slower, but monomeric tau-K18 K280Q  converts into fibrils faster ;  induces PHF6* peptides to become more compact; K280Q mutant caused a reduction of S202/T205  phosphorylation, reduced neuroinflammation, restored levels of N-methyl- D-aspartate receptors and post-synaptic markers compared with the parental mice, altered conformation, reduced astrogliosis and microgliosis, restored synaptic homeostasis | PMID 21427723; 28855586; 31543505; 33496017; 34966788; 36917188
- K281 acetylation: KVQIINKkLDLSNVQ | domain Tubulin-binding | function: intracellular localization; phosphorylation | process: cytoskeletal reorganization | PMID 27356871; 28855586
- S285 phosphorylation: INKKLDLsNVQSKCG | domain Tubulin-binding | function: molecular association, regulation; protein conformation | protein binding: Tau (induced) | PMID 36003083
- S289 phosphorylation: LDLSNVQsKCGSKDN | domain Tubulin-binding | function: molecular association, regulation; protein conformation; phosphorylation | protein binding: Tau iso8 (induced); Tau (induced) | note: inhibits phosphorylation at other sites on AD tau | PMID 21204788; 36003083; 36786552; 37891635
- K290 acetylation: DLSNVQSkCGSKDNI | function: molecular association, regulation | note: reduced tau microtuble interactions | PMID 34426645
- S293 phosphorylation: NVQSKCGsKDNIKHV | domain Tubulin-binding | function: molecular association, regulation | note: in vitro microtubule binding | PMID 21204788
- K298 acetylation: CGSKDNIkHVPGGGS | domain Tubulin-binding | process: cytoskeletal reorganization | note: aggregates into amyloid fibrils | PMID 37739953
- S305 phosphorylation: KHVPGGGsVQIVYKP | domain Tubulin-binding | function: molecular association, regulation; protein conformation; phosphorylation | note: in vitro microtubule binding; inhibits phosphorylation at other sites on AD tau | PMID 21204788; 37891635
- K311 acetylation: GSVQIVYkPVDLSKV | domain Tubulin-binding | function: molecular association, regulation; acetylation; protein conformation | note: Mediation of tau aggregation, HLA-DRB1*04 selectively binds the K311-acetylated epitope of the PHF6 sequence of the tau protein | PMID 37643212
- K311 ubiquitylation: GSVQIVYkPVDLSKV | domain Tubulin-binding | function: protein stabilization | PMID 16443603
- K317 methylation: YKPVDLSkVTSKCGS | function: molecular association, regulation | process: cell growth, inhibited; cell differentiation, induced; cytoskeletal reorganization | protein binding: Tau iso8 (induced) | note: K317 methylation increases tau self-interactions and  promotes tau dimerization, favors the maturation of neuronal cells possibly by  facilitating the elongation of processes, facilitates  axonal  elongation, small yet significant decrease in proliferation of HeLa cells but not Neuro-2a cells | PMID 35231567
- K317 acetylation: YKPVDLSkVTSKCGS | process: cytoskeletal reorganization | note: aggregates into amyloid fibrils | PMID 37739953
- S320 phosphorylation: VDLSKVTsKCGSLGN | domain Tubulin-binding | function: protein stabilization | process: cytoskeletal reorganization | note: promotes stability of helix structure and microtubule polymerization in vitro. | PMID 10090741; 15652175
- K321 acetylation: DLSKVTSkCGSLGNI | domain Tubulin-binding | function: molecular association, regulation; acetylation; protein conformation | process: cytoskeletal reorganization | note: aggregates into amyloid fibrils;  impedes tau  filament  assembly ; acetylation mimetics are aggregation resistant, inhibit prion-like seeded P301L mutation aggregation, alter conformation of P301L/S320F aggregation; reduced tau microtuble interactions | PMID 28760828; 34426645; 37739953
- S324 phosphorylation: KVTSKCGsLGNIHHK | domain Tubulin-binding | function: molecular association, regulation | process: cytoskeletal reorganization | protein binding: 14-3-3 zeta (disrupted) | note: impaired  capacity  to drive  microtubule  assembly | PMID 10090741; 21204788; 28760828; 38492709
- K340 sumoylation: GGGQVEVkSEKLDFK | domain Tubulin-binding | function: protein stabilization; ubiquitination; phosphorylation | note: induces phosphorylation of itself at multiple sites and inhibits its ubiquitination | PMID 25378699
- S352 phosphorylation: DFKDRVQsKIGSLDN | domain Tubulin-binding | function: molecular association, regulation | note: in vitro microtubule binding | PMID 21204788
- K353 acetylation: FKDRVQSkIGSLDNI | domain Tubulin-binding | function: molecular association, regulation; protein conformation | note: acetylation mimetics are aggregation resistant, inhibit prion-like seeded P301L mutation aggregation, alter conformation of P301L/S320F aggregation; reduced tau microtuble interactions | PMID 34426645
- K353 ubiquitylation: FKDRVQSkIGSLDNI | domain Tubulin-binding | function: protein stabilization | process: cytoskeletal reorganization | note: di-ubiquitin chain at position K353, moderately but signi?cantly inhibits microtubule polymerization, di-ubiquitination retards ?lament formation | PMID 16443603; 32575755
- S356 phosphorylation: RVQSKIGsLDNITHV | domain Tubulin-binding | function: molecular association, regulation; intracellular localization; protein conformation | process: cytoskeletal reorganization | protein binding: 14-3-3 zeta (disrupted) | PMID 10090741; 17725643; 21204788; 34936879; 36004506; 38175261; 38492709
- S356 O-GlcNAc: RVQSKIGsLDNITHV | domain Tubulin-binding | function: molecular association, regulation; protein conformation | protein binding: Tau iso8 (disrupted) | note: modulates aggregation of tau filaments | PMID 18671940
- K369 acetylation: HVPGGGNkKIETHKL | function: phosphorylation | note: inhibts Tau iso8 phosphorylation and microtubule binding, ameliorates amyloid-beta toxicity | PMID 28855586
- S396 phosphorylation: GAEIVYKsPVVSGDT | function: O-GlcNAc glycosylation; molecular association, regulation; protein processing; intracellular localization; protein conformation; phosphorylation | process: cell differentiation, inhibited; apoptosis, induced; cell growth, inhibited; autophagy, inhibited; cytoskeletal reorganization | protein binding: TUBA1A (disrupted); TUBA4A (disrupted); Tau iso8 (induced); TUBB (disrupted) | PMID 10818091; 11034902; 12414518; 14761950; 15190058; 15542598; 16687396; 18052981; 18725412; 19111579; 19451179; 24312574; 33710538; 33895139; 33967735; 34220449; 34560101; 8318230
- S400 O-GlcNAc: VYKSPVVsGDTSPRH | function: protein conformation; phosphorylation | note: regulates fibrillar assembly and aggregation; inhibits phosphorylation at S400 and S396 | PMID 34220449
- S400 phosphorylation: VYKSPVVsGDTSPRH | function: molecular association, regulation | protein binding: Tau iso8 (induced) | note: polymerized into filaments when 4?6 mol of phosphate per mol of tau were incorporated | PMID 15190058
- T403 phosphorylation: SPVVSGDtSPRHLSN | function: molecular association, regulation | protein binding: Tau iso8 (induced) | note: polymerized into filaments when 4?6 mol of phosphate per mol of tau were incorporated | PMID 15190058
- S404 phosphorylation: PVVSGDTsPRHLSNV | function: O-GlcNAc glycosylation; molecular association, regulation; protein processing; intracellular localization; protein conformation; phosphorylation | process: apoptosis, induced; cytoskeletal reorganization | protein binding: TUBA1A (disrupted); TUBA4A (disrupted); Tau iso8 (induced); TUBB (disrupted) | PMID 10818091; 11034902; 12414518; 14761950; 15190058; 15542598; 16478768; 16687396; 18052981; 18725412; 19111579; 19451179; 34220449; 35298090; 36079767
- S422 phosphorylation: GSIDMVDsPQLATLA | function: O-GlcNAc glycosylation; molecular association, regulation; protein processing; phosphorylation | process: cell growth, inhibited; cytoskeletal reorganization; transcription, inhibited | protein binding: Tau iso8 (induced); Tau (induced) | PMID 15190058; 15664690; 16606369; 16923168; 19451179; 30734106; 33710538; 35857446

Protein: MAPT (microtubule associated protein tau)
Protein type: ACETYLTRANSFERASE; Acetyltransferase; Cytoskeletal
UniProt: P10636-8
